# GalR/GalS regulon

Organism: Serratia proteamaculans 568
Source: RegPrecise 3
Regulator type: Transcription factor
Regulation mode: repressor (activator)
Size: 9 genes in 5 operons
Method: comparative genomics reconstruction; positions are relative to the first gene's start codon

Regulated operons:
Operon galS
  Site: GTATGTAAACGTTTTCTTTC at -102 (score 5.4)
  galS (Spro_1562): galactose operon repressor galS
Operon galR
  Site: GAATGTAAGCGATTACCCAG at -34 (score 5.2)
  galR (Spro_3832): galactose operon repressor galR
Operon galP
  Sites: GTGTGATATCGGTTACATTT at -274 (score 4.3); TTGTGTAATCGTTTCCACTA at -100 (score 6.1)
  galP (Spro_1160): galactose transporter
Operon mglB-mglA-mglC
  Site: TTGTGTAACCGTTTTCAATC at -246 (score 6.1)
  mglB (Spro_1563): beta-methylgalactoside ABC transporter, periplasmic binding protein
  mglA (Spro_1564): beta-methylgalactoside ABC transporter, ATP-binding protein
  mglC (Spro_1565): beta-methylgalactoside ABC transporter, inner membrane component
Operon galT-galK-galM
  Sites: CTGTGTAAACGATTCCATTT at -160 (score 6.1); AGGTGAAAGCGATTACACAC at -50 (score 5)
  galT (Spro_1292): galactose-1-phosphate uridylyltransferase
  galK (Spro_1291): galactokinase
  galM (Spro_1290): galactose-1-epimerase (mutarotase)

Biological process: Galactose utilization
Effector: Galactose
Regulator family: LacI
Regulator locus tag: Spro_3832, Spro_1562
Regulog: GalR/GalS - Enterobacteriales
